Reaction: beta-D-glucose = a debranched alpha-limit dextrin + H2O
Not balanced or not checked.
Compounds:
- beta-D-glucose (MNXM1364060; chebi:15903), C6H12O6, charge 0, SMILES OC[C@H]1O[C@@H](O)[C@H](O)[C@@H](O)[C@@H]1O
- a debranched alpha-limit dextrin (MNXM7206; metacycM:CPD0-1027), C60H100O51*2, charge 0, SMILES [*]OC1O[C@H](CO)[C@@H](O[C@H]2O[C@H](CO)[C@@H](O[C@H]3O[C@H](CO)[C@@H](O[C@H]4O[C@H](CO)[C@@H](O[C@H]5O[C@H](CO)[C@@H](O[C@H]6O[C@H](CO)[C@@H](O[C@H]7O[C@H](CO)[C@@H](O[C@H]8O[C@H](CO)[C@@H](O[C@H]9O[C@H](CO)[C@@H](O[C@H]%10O[C@H](CO)[C@@H](O[*])[C@H](O)[C@H]%10O)[C@H](O)[C@H]9O)[C@H](O)[C@H]8O)[C@H](O)[C@H]7O)[C@H](O)[C@H]6O)[C@H](O)[C@H]5O)[C@H](O)[C@H]4O)[C@H](O)[C@H]3O)[C@H](O)[C@H]2O)[C@H](O)[C@H]1O
- H2O (WATER; mnx:WATER), H2O, charge 0, SMILES [H]O[H]

The same reaction in each source database:
- ModelSEED: H2O + CPD0-1027 = beta-D-Glucose

Names: Lysosomal alpha-glucosidase; 1,4-alpha-D-glucan glucohydrolase; Amyloglucosidase; Exo-1,4-alpha-glucosidase; Glucan 1,4-alpha-glucosidase; Glucoamylase; RXN-9024.c; gamma-amylase; RXN-9024.v; RXN-9024.e; glucan 1,4-alpha-glucosidase
EC numbers: 3.2.1.3 (glucan 1,4-alpha-glucosidase)
Source identifiers: ModelSEED rxn25314, ModelSEED rxn25315, ModelSEED rxn38469
MetaNetX MNXR177376
